he1.2 (ZFIN:ZDB-GENE-030131-2100)
GO-CAM causal activity model. Organism: Danio rerio.

Annotated activities:
- he1.2 has metallopeptidase activity [direct assay: PMID 19021768]
- he1.2 acts causally upstream of or within proteolysis [direct assay: PMID 19021768]
- he1.2 acts causally upstream of or within hatching [direct assay: PMID 19021768]